Organism: Escherichia coli K-12 MG1655
Source: ECMDB

Reactions of these enzymes among the pathway's metabolites
1. Nicotinic acid adenine dinucleotide + Adenosine triphosphate + Ammonium => Hydrogen Ion + Adenosine monophosphate + Pyrophosphate + NAD; enzyme: NH(3)-dependent NAD(+) synthetase (nadE)
2. Niacinamide + Water => Ammonium + Nicotinic acid; enzyme: Pyrazinamidase/nicotinamidase (pncA)

Proteins
NH(3)-dependent NAD(+) synthetase (nadE, b1740, P18843); Nicotinamide-nucleotide amidohydrolase PncC (pncC, b2700, P0A6G3); Nicotinate phosphoribosyltransferase (pncB, b0931, P18133); Nicotinate-nucleotide adenylyltransferase (nadD, b0639, P0A752); Pyrazinamidase/nicotinamidase (pncA, b1768, P21369); Transcriptional regulator nadR (nadR, b4390, P27278)

Metabolites
ADP; Adenosine monophosphate; Adenosine triphosphate; Ammonium; D-ribofuranose 5-phosphate; Hydrogen ion; L-Glutamate; L-Glutamine; NAD; NADP; NMN; Niacinamide; Nicotinamide riboside; Nicotinamide ribotide; Nicotinic acid; Nicotinic acid adenine dinucleotide; Phosphate; Phosphoribosyl pyrophosphate; Pyrophosphate; Water

Pathway: NAD salvage (PW000830)